Caption: Placement of Dap1p in the ergosterol biosynthetic pathway. Dap1p functions as an upstream regulator of Erg11p (solid arrow), regulating the stability of Erg11p. Dap1p also regulates the Erg1p protein (dashed arrow), although this does not contribute to MMS resistance. Dap1p also has a minor role in regulating Erg3p and Erg5p, because the Erg3p substrate episterol and Erg5p substrate ergosta-5,7-dienol are elevated in dap1Δ cells (Fig. ), particularly following ERG11 overexpression (Fig. ). The heme biosynthetic pathway acts upstream of Dap1p, and dap1Δ phenotypes are suppressed by addition of exogenous heme. One possible explanation for this order is that Lum et al. () have identified Hem1p and Hem2p as molecular targets for MMS (left of figure).
Paper: Dap1p, a Heme-Binding Protein That Regulates the Cytochrome P450 Protein Erg11p/Cyp51p in Saccharomyces cerevisiae. Julia C. Mallory, et al. Mol Cell Biol. 2005 Mar;25(5):1669-1679. PMC549369, F8
Pathway figure: Placement of Dap1p in the ergosterol biosynthetic pathway
